Reaction: a proteinogenic amino acid (MNXM1075) + 5-L-GLUTAMYL-PEPTIDE (MNXM741394) = Peptides (MNXM588971) + 5-L-GLUTAMYL-L-AMINO-ACID (MNXM730666)
Not balanced or not checked.
Compounds:
- a proteinogenic amino acid (MNXM1075; metacycM:Amino-Acids-20), C2H4NO2*, charge 0, SMILES [*][C@H]([NH3+])C(=O)[O-]
- 5-L-GLUTAMYL-PEPTIDE (MNXM741394; seedM:cpd22140), C7H10N2O5*2, charge 0, SMILES [*]OC(=O)C([*])NC(=O)CC[C@H]([NH3+])C(=O)[O-]
- Peptides (MNXM588971; seedM:cpd27839), *, charge 0, SMILES [*]
- 5-L-GLUTAMYL-L-AMINO-ACID (MNXM730666; seedM:cpd22139), C7H10N2O5*, charge -1, SMILES [*][C@H](NC(=O)CC[C@H]([NH3+])C(=O)[O-])C(=O)[O-]

The same reaction in each source database:
- ModelSEED: 5-L-GLUTAMYL-PEPTIDE + Amino-Acids-20 = 5-L-GLUTAMYL-L-AMINO-ACID + Peptides

Names: gamma-glutamyl transpeptidase (ambiguous); (5-L-glutamyl)-peptide:amino-acid 5-glutamyltransferase; GAMMA-GLUTAMYLTRANSFERASE (FRAGMENT); GAMMA-GLUTAMYLTRANSFERASE-RXN.c; GGT; GGT (ambiguous); Gamma-glutamyltranspeptidase; Glutamyl transpeptidase; L-gamma-glutamyl transpeptidase; L-gamma-glutamyltransferase; L-glutamyltransferase; alpha-glutamyl transpeptidase; gamma-GPT; gamma-GT; gamma-GTP; gamma-glutamyl peptidyltransferase; gamma-glutamyl transpeptidase; gamma-glutamyltransferase; gamma-glutamyltranspeptidase; gamma-glutamyltranspeptidase (ambiguous); glutamyl transpeptidase; GAMMA-GLUTAMYLTRANSFERASE-RXN.p; GAMMA-GLUTAMYLTRANSFERASE-RXN.v; GAMMA-GLUTAMYLTRANSFERASE-RXN.x; GAMMA-GLUTAMYLTRANSFERASE-RXN.d; GAMMA-GLUTAMYLTRANSFERASE-RXN.e; GAMMA-GLUTAMYLTRANSFERASE-RXN.n; GAMMA-GLUTAMYLTRANSFERASE-RXN.w
EC numbers: 2.3.2.2 (gamma-glutamyltransferase)
Source identifiers: ModelSEED rxn19758, ModelSEED rxn19759, ModelSEED rxn27870, ModelSEED rxn37682, ModelSEED rxn38109, ModelSEED rxn38110, ModelSEED rxn38111, ModelSEED rxn38112
MetaNetX MNXR175463
